Pathway figure: Comprehensive scheme for the complex regulation of cardiac non-selective autophagy in STZ-induced metabolic cardiomyopathy
Paper: Autophagy in High-Fat Diet and Streptozotocin-Induced Metabolic Cardiomyopathy: Mechanisms and Therapeutic Implications. Rong Zhou, et al. Int J Mol Sci. 2025 Feb;26(4). PMC11855906, F2
Text mining of the figure suggests these Homo sapiens genes: MST1, METRNL, RIPK1, FOXO1, ATG7, NRG4, MTOR, BCL2, ULK1, LAMP2

Caption: A comprehensive scheme for the complex regulation of cardiac non-selective autophagy in STZ-induced metabolic cardiomyopathy. Various studies have indicated that autophagy plays both protective and pathogenic roles in the development of STZ-induced metabolic cardiomyopathy. The pathways involved in the downregulation of autophagy STZ-induced metabolic cardiomyopathy are the LKB1/AMPK/ULK1 signaling pathway, the PI3K/AKT/mTOR signaling pathway, the axis of CREG1-FBXO27-LAMP2, and the AKT/GSK3β signaling pathway. Mst1 suppresses autophagy by increasing interaction between Beclin1 and BCL2. FOXO1 (forkhead box protein O1) induced excessive autophagy in STZ-induced metabolic cardiomyopathy. The RIPK1/RIPK3 signaling pathway and FOXO1 was involved in excessive autophagic flux in the heart, which was induced by STZ. Hyperactivation of miR-34a promotes autophagy in STZ-induced metabolic cardiomyopathy. Solid lines represent proven mechanisms, dotted-line arrows represent unknown mechanisms. Targeted agents enclosed in yellow oval boxes are connected to therapeutic targets by blue lines. Red dots indicate LC3 II. The rest of diverse color dots indicates non-selective components involved. (↓: stimulatory modification, ⫰: inhibitory modification). (Not to scale)
